Caption: Ionic composition and membrane potential across cellular organelles and extracellular vesicles. This schematic compares the electrochemical environment of major intracellular compartments, emphasizing their distinct ionic gradients and membrane potentials. Equilibrium potentials (Em) for Na+, K+, Ca2+, and Cl- are indicated for each compartment, reflecting the driving forces for ion movement and signaling. Endosomes and multivesicular bodies exhibit negative potentials with high K+ and low Ca2+, supporting vesicle maturation and trafficking. Extracellular vesicles maintain ionic conditions influenced by their origin, contributing to cargo loading and intercellular communication. These gradients are critical for organelle function, vesicle biogenesis, and signaling pathways
Paper: Ion channel and biophysical properties of extracellular vesicles. Shridhar Kiran Sanghvi, et al. J Biol Chem. 2026 May;302(5). PMC13084403, F2
Pathway figure: Ionic composition and membrane potential across cellular organelles and extracellular vesicles
